Relations of Homo sapiens ALDOC in KEGG, through Pathway Commons
These relations were computed from reaction records, so a cited paper may support only one of the underlying steps.

ALDOC catalyses a step that follows the step catalysed by GPD1L; GPD2 [PMID 2996495, 6284103, 6298387, 6765112, 8549872, 11385633 and 1 more].
ALDOC catalyses a step that precedes the step catalysed by GNPAT [PMID 2996495, 3355497, 4982047, 6284103, 6298387, 6696436 and 7 more]; GPD1L [PMID 3355497, 6696436, 7717389, 16460752, 19666841]; GPD2.